RNA polymerase pausing, stalling and bypass during transcription of damaged DNA: from molecular basis to functional consequences
RNA polymerase pausing, stalling and bypass during transcription of damaged DNA: from molecular basis to functional consequences. Aleksei Agapov, et al. Nucleic Acids Res. 2022 Apr 8;50(6):3018-3041. PMC8989532, F8

Regulation of RNAP activity in stalled TECs and functional consequences of translesion transcription. (A) Possible outcomes of translesion RNA synthesis. DNA lesion (red) may be correctly bypassed by RNAP, or lead to transcriptional mutagenesis (light blue, mismatched RNA nucleotide), or lead to TEC stalling with potential backtracking. Stalled/backtracked TECs may perform internal RNA cleavage stimulated by TFIIS and Gre factors or may be stabilized in an inactive conformation by other factors. Mfd, Rho and CSB can promote forward translocation of stalled TECs on damaged DNA and stimulate read-through transcription. A failure in RNAP reactivation results in the recruitment of downstream DNA repair factors and activation of the NER pathway. (B) Factors that regulate RNAP activity and have confirmed or proposed roles in TEC stalling and translesion transcription. The arrows indicate the direction of translocation of indicated factors along DNA or RNA. Eukaryotic proteins are abbreviated in red, archaeal proteins are blue.

Candidate Homo sapiens genes, from OCR of the figure and alias matching: RHO, TEC, XRN2
Candidate Mus musculus genes, from OCR of the figure and alias matching: Rho, Tec, Xrn2, Ntp
